Reactions and enzymes of one metabolic pathway
-  (EC 1.14.20); (5R)-carbapenem-3-carboxylate synthase (EC 1.14.20.3): (3S,5S)-carbapenam-3-carboxylate + 2-oxoglutarate + O2 = (5R)-carbapen-2-em-3-carboxylate + succinate + CO2 + H2O
   note: natural substrates
   ids: MetaCyc RXN-8949; BRENDA BR50588
- no enzyme assigned: (3S,5S)-carbapenam-3-carboxylate = (3S,5R)-carbapenam
   note: natural substrates
   ids: MetaCyc RXN-8950
- carboxymethylproline synthase (EC 2.3.1.226): malonyl-CoA + (S)-1-pyrroline-5-carboxylate + H2O = CoA + (2S,5S)-5-carboxymethylproline + CO2
   note: natural substrates
   ids: MetaCyc RXN-8947; SABIO-RK 7117; BRENDA BR50641
- proline dehydrogenase (EC 1.5.5.2) [Homo sapiens PRODH2, PRODH; Mus musculus Prodh2, Prodh; Saccharomyces cerevisiae S288C PUT1; Escherichia coli K-12 putA; Arabidopsis thaliana POX1, POX2; Bacillus subtilis subsp. subtilis str. 168 fadM, putB]: electron-transfer quinone + L-proline = electron-transfer quinol + H+ + (S)-1-pyrroline-5-carboxylate
   note: natural substrates
   ids: MetaCyc RXN-14903
- no enzyme assigned: (3S,5R)-carbapenam + oxidized electron carrier = (5R)-carbapen-2-em-3-carboxylate + reduced two electron carrier
   note: natural substrates, generic
   ids: MetaCyc RXN-8952
- carbapenam-3-carboxylate synthase (EC 6.3.3.6): ATP + (2S,5S)-5-carboxymethylproline = AMP + diphosphate + (3S,5S)-carbapenam 3-carboxylate
   note: natural substrates
   ids: MetaCyc RXN-8948; BRENDA BR50731
Gene names in square brackets are Swiss-Prot proteins with that EC number.

Pathway: (5R)-carbapenem carboxylate biosynthesis (MetaCyc pathway; reactions matched in BKMS-react)